Relations of Homo sapiens GLYCAM1 in Comparative Toxicogenomics Database, through Pathway Commons
Gene-to-gene relations here were derived automatically, often by joining two papers through a shared chemical. They need not mean that one gene acts on the other.

GLYCAM1 is affected by CGP 52608 [PMID 28238834]; aflatoxin B1 [PMID 27153756]; benzo[a]pyrene [PMID 27901495]; eugenol [PMID 17936526].
GLYCAM1 is in a complex with RORA.